NAD(+) biosynthesis in Cereibacter sphaeroides (strain KD131 / KCTC 12085) (Rhodobacter sphaeroides)

Class: Cofactor biosynthesis

Sub-pathway: deamido-NAD(+) from nicotinate D-ribonucleotide
Step 1 of 1: Probable nicotinate-nucleotide adenylyltransferase, gene nadD (RSKD131_1927), UniProt B9KKZ0, EC 2.7.7.18
  nicotinate beta-D-ribonucleotide + ATP + H(+) = deamido-NAD(+) + diphosphate [RHEA:22860]
  Function: Catalyzes the reversible adenylation of nicotinate mononucleotide (NaMN) to nicotinic acid adenine dinucleotide (NaAD).
  Evidence for the pathway: by sequence model
